Organism: Escherichia coli K-12 MG1655
EC: 1.2.1.4
General function: Involved in oxidoreductase activity
Specific function: Catalyzes the NADP-dependent oxidation of diverse aldehydes such as chloroacetaldehyde, acetaldehyde, propionaldehyde, benzaldehyde, mafosfamide, 4- hydroperoxycyclophosphamide. Its preferred substrates are acetaldehyde and chloroacetaldehyde

## Pathways
Glycolysis / Gluconeogenesis (ec00010)

## Metabolites
Acetaldehyde; Acetic acid; Hydrogen ion; NADP; NADPH; Propanal; Propionic acid; Water

## Gene Ontology
Function: catalytic activity; oxidoreductase activity
Process: metabolic process; oxidation reduction

## References
PMID 9278503, PMID 16738553, PMID 15659684, PMID 8041620, PMID 7768815

Protein: Aldehyde dehydrogenase B (aldB, b3588, UniProt P37685)